Reaction: mannose-inositol-P-D-ceramide + 1-Phosphatidyl-myo-inositol = inositol-mannose-P-inositol-P-D-ceramide + H2O
Not balanced or not checked.
Compounds:
- mannose-inositol-P-D-ceramide (MNXM12214; seedM:cpd16819)
- 1-Phosphatidyl-myo-inositol (MNXM730340; seedM:cpd11822)
- inositol-mannose-P-inositol-P-D-ceramide (MNXM8742; seedM:cpd16809)
- H2O (WATER; mnx:WATER), H2O, charge 0, SMILES [H]O[H]

The same reaction in each source database:
- ModelSEED: 1-Phosphatidyl-myo-inositol + mannose-inositol-P-D-ceramide = H2O + inositol-mannose-P-inositol-P-D-ceramide

Names: Inositolphosphotransferase 1; IPT1_1

Source identifiers: ModelSEED rxn13013
MetaNetX MNXR137283
